Type: protein
Organism: Homo sapiens

Curated causal relations that act on it:
1. APOE (Apolipoprotein E) up-regulates [this protein] by binding.
  Evidence (PMID 11278667; Homo sapiens): Several ligands for the vldl receptor have been identified in addition to tfpi. These include apolipoprotein e (apoe)
2. RELN (Reelin) up-regulates [this protein] by binding.
  Evidence (PMID 11278667; Homo sapiens): The hypothesis that the vldl receptor signals in response to reelin binding was recently supported by studies (37) showing direct binding of reelin to the vldl receptor and changes in tyrosine phosphorylation in response to reelin-vldl receptor association.
3. TFPI (Tissue factor pathway inhibitor) up-regulates [this protein] by binding.
  Evidence (PMID 11278667; Homo sapiens): Binding studies revealed that full-length tfpi, but not the truncated tfpi molecule, is recognized by the very low density lipoprotein receptor (vldl receptor) indicating that this receptor is a novel high affinity endothelial cell receptor for tfpi
4. HIC1 (Hypermethylated in cancer 1 protein) represses the expression of [this protein] by transcriptional regulation (indirect).
  Evidence (PMID 24076391; Homo sapiens, U2-OS cell, MDA-MB-231 cell): The Reelin receptors ApoER2 and [this protein] are direct target genes of HIC1. ectopic expression of HIC1 in U2OS and MDA-MB-231 cell lines decreases expression of the ApoER2 and [this protein] genes, encoding two canonical tyrosine kinase receptors for Reelin.
5. MYLIP (E3 ubiquitin-protein ligase MYLIP) destabilizes [this protein] by ubiquitination.
  Evidence (PMID 20427281; Homo sapiens, HEK-293 cell): Here we demonstrate that Idol also targets two closely related LDLR family members, [this protein] and ApoE receptor 2 (ApoER2), proteins implicated in both neuronal development and lipid metabolism. Idol triggers ubiquitination of the [this protein] and ApoER2 on their cytoplasmic tails, leading to their degradation.

Regulated entity: VLDLR
Identifier: P98155
Protein name: Very low-density lipoprotein receptor